# beta-galactosidase
KEGG ortholog K12308
Symbol: bgaB, lacA
EC: 3.2.1.23

Reactions catalysed:
* Galactan + H2O <=> D-Galactose + Galactan (R01105)

Pathways:
* Galactose metabolism (map00052)

Functional classification:
* Enzymes > 3. Hydrolases > 3.2  Glycosylases > 3.2.1  Glycosidases, i.e. enzymes that hydrolyse O- and S-glycosyl compounds > 3.2.1.23  beta-galactosidase

Genes in model organisms:
* Bacillus subtilis subsp. subtilis 168: ganA

Cross-references:
* COG: COG1874
* GO: 0004565
* CAZy: GH42

References:
* Hinz SW et al. beta-galactosidase from Bifidobacterium adolescentis DSM20083 prefers beta(1,4)-galactosides over lactose. Appl Microbiol Biotechnol 66:276-84 (2004) doi:10.1007/s00253-004-1745-9
